Curated chemical-gene interactions, Comparative Toxicogenomics Database
Organism: Homo sapiens

Interactions in context:
- the compound inhibits the reaction [Tetradecanoylphorbol Acetate results in increased expression of IL6 mRNA] (PMID 30919561)
- the compound inhibits the reaction [Tetradecanoylphorbol Acetate results in increased secretion of IL6 protein] (PMID 30919561)

Compound: fargesin (MeSH C539377)
